Relations of Homo sapiens ERGIC3 in Comparative Toxicogenomics Database, through Pathway Commons
Gene-to-gene relations here were derived automatically, often by joining two papers through a shared chemical. They need not mean that one gene acts on the other.

ERGIC3 controls expression of CANX [PMID 27588471]; ERN1 [PMID 27588471]; HSPA5 [PMID 27588471]; SQSTM1 [PMID 27588471].
ERGIC3 is affected by 17beta-hydroxy-17-methylestra-4,9,11-trien-3-one [PMID 17010196]; 4,4'-sulfonyldiphenol [PMID 34186270]; Arsenic [PMID 25304211]; Bisphenol B [PMID 34186270]; FR900359 [PMID 37730182]; Selenium [PMID 19244175]; aflatoxin B1 [PMID 27153756]; all-trans-retinoic acid [PMID 16054129, 33167477]; arsenite(3-) [PMID 23974009]; benzo[a]pyrene [PMID 20498004, 27901495]; bisphenol A [PMID 34186270]; bisphenol F [PMID 34186270]; cobalt dichloride [PMID 19376846]; diazinon [PMID 22964155]; gallic acid [PMID 34408198]; ivermectin [PMID 32959892]; temozolomide [PMID 31758290]; tunicamycin [PMID 27588471]; valproic acid [PMID 17292431, 25979313, 29154799]; zinc sulfate [PMID 16330358].